compound 15 [PMID: 25411721]
Type: synthetic organic

Targets:
GPBA receptor [Gpbar1] (agonist; pEC50 7.5; mouse; PMID 25411721)
GPBA receptor [GPBAR1] (agonist; pEC50 9.4; human; PMID 25411721)